Organism: Homo sapiens
Modification: phosphorylation

Substrates and sites (the sources may list a subunit or partner of the modifying enzyme):
1. AHSG: Ser330 [PhosphoSite]
2. ERO1A: Ser145 [PhosphoSite, SIGNOR; PMID 29858230]
3. [this protein]: Ser106 [PhosphoSite]
4. FGF23: Ser180 [PhosphoSite, REACH, RLIMS-P, SIGNOR, Sparser; PMID 24706917, 25026495, 25833681, 27134818, 27219044, 32093234, 33759783]; Ser207 [PhosphoSite]; Ser212 [PhosphoSite]
5. HRC: Ser96 [PhosphoSite, REACH, RLIMS-P, SIGNOR, Sparser; PMID 28784772, 30319456, 30520731]
6. P4HB: Ser357 [PhosphoSite, REACH, SIGNOR, Sparser; PMID 32149426, 33759783]
7. PCSK7: Ser505 [PhosphoSite, REACH, Sparser; PMID 33759783]
8. PCSK9: Ser47 [PhosphoSite, REACH, SIGNOR, Sparser; PMID 31553664]
9. STIM1: Ser88 [SIGNOR, Sparser; PMID 30520731]
10. VWF: Ser1517 [PhosphoSite]; Ser1613 [PhosphoSite]

Enzyme: FAM20C
Protein name: Extracellular serine/threonine protein kinase FAM20C